One subsystem of papla-GEM, a genome-scale metabolic model of Papiliotrema laurentii: 22 reactions and 11 genes.

- (2S)-2-isopropyl-3-oxosuccinate + H+ => 4-methyl-2-oxopentanoate + CO2 in the mitochondrion. 2-oxo-4-methyl-3-carboxypentanoate decarboxylation (EC 2.6.1.42), encoded by PAPLA_03250.
- 2-oxoglutarate + L-leucine <=> 4-methyl-2-oxopentanoate + L-glutamate in the mitochondrion. leucine transaminase (EC 2.6.1.42), encoded by PAPLA_03250.
- 2-oxoglutarate + L-isoleucine <=> (S)-3-methyl-2-oxopentanoate + L-glutamate in the mitochondrion. isoleucine transaminase (EC 2.6.1.42), encoded by PAPLA_03250.
- 2-oxoglutarate + L-valine <=> 3-methyl-2-oxobutanoate + L-glutamate in the mitochondrion. valine transaminase, mitochondiral (EC 2.6.1.42), encoded by PAPLA_03250.
- 3-methyl-2-oxobutanoate + acetyl-CoA + H2O => 2-isopropylmalate + CoA + H+ in the mitochondrion. 2-isopropylmalate synthase (EC 2.3.3.13), encoded by PAPLA_01848.
- (2R,3S)-3-isopropylmalate <=> 2-isopropylmaleic acid + H2O in the cytoplasm. 3-isopropylmalate dehydratase (EC 4.2.1.33), encoded by PAPLA_04400.
- 2-isopropylmaleic acid + H2O <=> 2-isopropylmalate in the cytoplasm. 2-isopropylmalate hydratase (EC 4.2.1.33), encoded by PAPLA_04400.
- 2-oxoglutarate + L-isoleucine <=> (S)-3-methyl-2-oxopentanoate + L-glutamate in the cytoplasm. isoleucine transaminase (EC 2.6.1.42), encoded by PAPLA_03250.
- 2-oxoglutarate + L-leucine <=> 4-methyl-2-oxopentanoate + L-glutamate in the cytoplasm. leucine transaminase (EC 2.6.1.42), encoded by PAPLA_03250.
- 2-oxoglutarate + L-valine <=> 3-methyl-2-oxobutanoate + L-glutamate in the cytoplasm. valine transaminase (EC 2.6.1.42), encoded by PAPLA_03250.
- 3-methyl-2-oxobutanoate + acetyl-CoA + H2O => 2-isopropylmalate + CoA + H+ in the cytoplasm. 2-isopropylmalate synthase (EC 2.3.3.13), encoded by PAPLA_01848.
- L-serine => ammonium + pyruvate in the cytoplasm. L-serine deaminase (EC 4.3.1.17, 4.3.1.19), encoded by PAPLA_00968.
- L-threonine => 2-oxobutanoate + ammonium in the cytoplasm. L-threonine deaminase (EC 4.3.1.17, 4.3.1.19), encoded by PAPLA_00968.
- L-threonine => 2-oxobutanoate + ammonium in the mitochondrion. L-threonine deaminase (EC 4.3.1.19), encoded by PAPLA_02126.
- 2-oxobutanoate + H+ + pyruvate => (S)-2-acetyl-2-hydroxybutanoate + CO2 in the mitochondrion. 2-aceto-2-hydroxybutanoate synthase (EC 2.2.1.6), encoded by PAPLA_03446.
- (S)-2-acetyl-2-hydroxybutanoate + H+ + NADPH => (2R,3R)-2,3-dihydroxy-3-methylpentanoate + NADP(+) in the mitochondrion. ketol-acid reductoisomerase (2-aceto-2-hydroxybutanoate) (EC 1.1.1.86), encoded by PAPLA_05800.
- (2R,3R)-2,3-dihydroxy-3-methylpentanoate => (S)-3-methyl-2-oxopentanoate + H2O in the mitochondrion. dihydroxy-acid dehydratase (2,3-dihydroxy-3-methylpentanoate) (EC 4.2.1.9), encoded by PAPLA_01836.
- (2R,3S)-3-isopropylmalate + NAD => (2S)-2-isopropyl-3-oxosuccinate + H+ + NADH in the cytoplasm. 3-isopropylmalate dehydrogenase (EC 1.1.1.85), encoded by PAPLA_02049 or PAPLA_03179 or PAPLA_03462.
- (2S)-2-isopropyl-3-oxosuccinate + H+ => 4-methyl-2-oxopentanoate + CO2 in the cytoplasm. 2-oxo-4-methyl-3-carboxypentanoate decarboxylation (EC 2.6.1.42), encoded by PAPLA_03250.
- H+ + 2 pyruvate => 2-acetyllactic acid + CO2 in the mitochondrion. acetolactate synthase (EC 2.2.1.6), encoded by PAPLA_03446.
- 2-acetyllactic acid + H+ + NADPH => (R)-2,3-dihydroxy-3-methylbutanoate + NADP(+) in the mitochondrion. acetohydroxy acid isomeroreductase (EC 1.1.1.86), encoded by PAPLA_05800.
- (R)-2,3-dihydroxy-3-methylbutanoate => 3-methyl-2-oxobutanoate + H2O in the mitochondrion. dihydroxy-acid dehydratase (2,3-dihydroxy-3-methylbutanoate) (EC 4.2.1.9), encoded by PAPLA_01836.

Genes: PAPLA_04400, PAPLA_01848, PAPLA_03250, PAPLA_05800, PAPLA_01836, PAPLA_00968, PAPLA_02126, PAPLA_03446, PAPLA_02049, PAPLA_03179, PAPLA_03462

Subsystem: Valine, leucine and isoleucine biosynthesis